Organism: Escherichia coli K-12 MG1655
General function: cellular response to DNA damage stimulus
Specific function: Assembles around the rod to form the L-ring and probably protects the motor/basal body from shearing forces during rotation.

## Gene Ontology
Function: bacterial-type flagellum basal body, distal rod, P ring; bacterial-type flagellum-dependent cell motility; cellular response to DNA damage stimulus; outer membrane-bounded periplasmic space; structural molecule activity

Protein: Flagellar P-ring protein (flgI, b1080, UniProt P0A6S3)